Reaction: H2O + [2-(3-Indolyl)-1-ethyl]phosphoramidic acid 5'-(1-β-arabinofuranosyl)adenine ester <-> Tryptamine + 1-β -Arabinofuranosyladenine monophosphate (SABIO-RK)
MetaNetX Reaction: MNXR131396

Escherichia coli: Hydrolases (EC 3), hinT (P0ACE7). Source: Phosphoramidate pronucleotides: a comparison of the phosphoramidase substrate specificity of human and Escherichia coli histidine triad nucleotide binding proteins (PMID 17217311).
  H2O + [2-(3-Indolyl)-1-ethyl]phosphoramidic acid 5'-(1-β-arabinofuranosyl)adenine ester => Tryptamine + 1-β -Arabinofuranosyladenine monophosphate; rate law Michaelis-Menten; recombinant; pH 7.2, 25 °C; concentration([2-(3-Indolyl)-1-ethyl]phosphoramidic acid 5'-(1-β-arabinofuranosyl)adenine ester) 5e-09 to 5e-05 M, kcat/Km([2-(3-Indolyl)-1-ethyl]phosphoramidic acid 5'-(1-β-arabinofuranosyl)adenine ester) 3e+04 ± 2e+04 M^-1 s^-1, Km([2-(3-Indolyl)-1-ethyl]phosphoramidic acid 5'-(1-β-arabinofuranosyl)adenine ester) 6e-05 ± 1.9e-05 M, kcat 1.5 ± 0.4 s^-1
Homo sapiens: Hydrolases (EC 3), HINT1 (P49773). Source: Phosphoramidate pronucleotides: a comparison of the phosphoramidase substrate specificity of human and Escherichia coli histidine triad nucleotide binding proteins (PMID 17217311).
  H2O + [2-(3-Indolyl)-1-ethyl]phosphoramidic acid 5'-(1-β-arabinofuranosyl)adenine ester => Tryptamine + 1-β -Arabinofuranosyladenine monophosphate; tissue CEM cell; rate law Michaelis-Menten; recombinant; pH 7.2, 25 °C; concentration([2-(3-Indolyl)-1-ethyl]phosphoramidic acid 5'-(1-β-arabinofuranosyl)adenine ester) 5e-09 to 2e-06 M, Km([2-(3-Indolyl)-1-ethyl]phosphoramidic acid 5'-(1-β-arabinofuranosyl)adenine ester) 1e-06 ± 6e-08 M, kcat/Km([2-(3-Indolyl)-1-ethyl]phosphoramidic acid 5'-(1-β-arabinofuranosyl)adenine ester) 1.1e+06 ± 1e+05 M^-1 s^-1, kcat 1.1 ± 0.03 s^-1